Organism: Rattus norvegicus
Source: CORUM
Cell line: rat brain
Purification: mass spectrometry studies of complexes
Reference: PMID 16504945

Subunits (2):
- Kcna1 (potassium voltage-gated channel subfamily A member 1): Potassium voltage-gated channel subfamily A member 1
- Dlg4 (discs large MAGUK scaffold protein 4): Disks large homolog 4

Complex: Dlg4-Kcna1 complex
Proteomic analysis of rat brain Kv1.1 channels by affinity purification and nano-LC mass spectrometry showed that the Kv1.1 protein is assembled into complexes with a variety of molecules. SAP90, one of these proteins, was purified with Kv1.1 from CNS plasma membranes and identified by nano-LC mass spectrometry.
Synonyms: SAP90-Kv1.1 complex, PSD95-Kv1.1 complex
Functions: plasma membrane; potassium channel complex
